Caption: Reconstruction of significant liver metabolic pathways identified by an integrated analysis of proteomics and metabolomics data (based on the KEGG pathway module database).
Paper: On the Compatibility of Fish Meal Replacements in Aquafeeds for Rainbow Trout. A Combined Metabolomic, Proteomic and Histological Study. Antonio Palomba, et al. Front Physiol. 2022;13:920289. PMC9276982, F4
Pathway figure: On the Compatibility of Fish Meal Replacements in Aquafeeds for Rainbow Trout. A Combined Metabolomic, Proteomic and Histological Study
